Target: TMEM200A
Organism: Homo sapiens
Identifier: Q86VY9
Protein name: Transmembrane protein 200A

Regulation collected from pathway and interaction resources:
EZH2 (Histone-lysine N-methyltransferase EZH2) induces transcription of TMEM200A [IntAct; PMID 25417162]

Intercellular roles and location: transmembrane